One subsystem of Published model iAN840m, a genome-scale metabolic model of an organism that the file does not name: 3 reactions and 3 genes.
The model file names no subsystems; reactions are grouped by the subsystem or pathway that their identifiers have in BiGG, VMH, KEGG or MetaCyc, so a group may be only a fragment of its pathway.

1. methylglyoxal_synthase, EC 4.2.3.3
   Dihydroxyacetone phosphate => Methylglyoxal_C3H4O2 + Phosphate_HO4P  (cytosol)
   Genes: mgsA

2. lactoylglutathione_lyase, EC 4.4.1.5
   Reduced glutathione + Methylglyoxal_C3H4O2 <=> R S Lactoylglutathione  (cytosol)
   Genes: gloA1

3. hydroxyacylglutathione_hydrolase, EC 3.1.2.6
   H2O_H2O + R S Lactoylglutathione => Reduced glutathione + H_H + D Lactate  (cytosol)
   Genes: gloB3

Subsystem: Methylglyoxal Metabolism